Organism: Homo sapiens
Type: transporter
Location: Membrane; Multi-pass membrane protein
Domains: DUF580 (PF04515)

Associated metabolites:
Choline

Gene Ontology:
Biological process: transmembrane transport; phosphatidylcholine biosynthetic process
Cellular component: integral to membrane; plasma membrane

References:
PMID 14574404, PMID 14702039, PMID 15489334, PMID 17974005, PMID 16959974, PMID 12975309, PMID 14656967, PMID 10677542, PMID 12067718

Protein: Choline transporter-like protein 4 (gene SLC44A4, UniProt Q53GD3, HMDBP10794, locus 6p21.3); also called Solute carrier family 44 member 4